MNXR143336: Glucuronosyltransferase

Reaction: UDP (MNXM1102128) + H(+) (MNXM1) + Alpha-CEHC-glucuronide (MNXM739689) = UDP-alpha-D-glucuronate (MNXM1104890) + alpha-CEHC (MNXM730635)
Mass and charge balanced.
Compounds:
- UDP (MNXM1102128; chebi:58223), C9H11N2O12P2, charge -3, SMILES O=C1C=CN([C@@H]2O[C@H](COP(=O)([O-])OP(=O)([O-])[O-])[C@@H](O)[C@H]2O)C(=O)N1
- H(+) (MNXM1; mnx:PROTON), H, charge 1, SMILES [H+]
- Alpha-CEHC-glucuronide (MNXM739689; biggM:CE5853), C22H29O10, charge -1, SMILES CC1=C(C)C2=C(CCC(C)(CCC(=O)O[C@H]3O[C@@H](C(=O)O)[C@@H](O)[C@@H](O)[C@H]3O)O2)C(C)=C1[O-]
- UDP-alpha-D-glucuronate (MNXM1104890; chebi:58052), C15H19N2O18P2, charge -3, SMILES O=C1C=CN([C@@H]2O[C@H](COP(=O)([O-])OP(=O)([O-])O[C@H]3O[C@H](C(=O)[O-])[C@@H](O)[C@H](O)[C@H]3O)[C@@H](O)[C@H]2O)C(=O)N1
- alpha-CEHC (MNXM730635; chebi:88427), C16H22O4, charge 0, SMILES CC1=C(C)C2=C(CCC(C)(CCC(=O)O)O2)C(C)=C1O

The same reaction in each source database:
- BiGG RE2404C (Glucuronosyltransferase): UDP C9H11N2O12P2 + Alpha-CEHC-glucuronide = UDP-D-glucuronate + 3'-carboxy-alpha-chromanol
- BiGG RE2404R (RE2404): UDP C9H11N2O12P2 + Alpha-CEHC-glucuronide = UDP-D-glucuronate + 3'-carboxy-alpha-chromanol
- VMH RE2404C: UDP-D-glucuronate + 3-carboxy-alpha-chromanol => UDP + alpha-CEHC-glucuronide
- VMH RE2404R: UDP-D-glucuronate + 3-carboxy-alpha-chromanol => UDP + alpha-CEHC-glucuronide
